Curated chemical-gene interactions, Comparative Toxicogenomics Database
Organism: Gasterosteus aculeatus

The compound results in increased expression of mRNA:
- CYP1A, CYP1B1, CYP1C1, CYP1C2 (PMID 21354474)

Compound: Indigo Carmine (MeSH D007203)
